3-phenylpropanoate degradation in Comamonas testosteroni (Pseudomonas testosteroni)

Class: Aromatic compound metabolism

Member: 3-(3-hydroxy-phenyl)propionate/3-hydroxycinnamic acid hydroxylase, gene mhpA, UniProt Q9S158, EC 1.14.13.127
  3-(3-hydroxyphenyl)propanoate + NADH + O2 + H(+) = 3-(2,3-dihydroxyphenyl)propanoate + NAD(+) + H2O [RHEA:24785]
  (2E)-3-(3-hydroxyphenyl)prop-2-enoate + NADH + O2 + H(+) = (2E)-3-(2,3-dihydroxyphenyl)prop-2-enoate + NAD(+) + H2O [RHEA:27846]
  Cofactors: FAD
  Evidence for the pathway: by sequence model
Member: 2,3-dihydroxyphenylpropionate/2,3-dihydroxicinnamic acid 1,2-dioxygenase, gene mhpB, UniProt Q9S157, EC 1.13.11.16
  3-(2,3-dihydroxyphenyl)propanoate + O2 = (2Z,4E)-2-hydroxy-6-oxonona-2,4-dienedioate + H(+) [RHEA:23840]
  (2E)-3-(2,3-dihydroxyphenyl)prop-2-enoate + O2 = (2Z,4E,7E)-2-hydroxy-6-oxonona-2,4,7-trienedioate + H(+) [RHEA:25054]
  Cofactors: Fe(2+)
Member: 2-hydroxy-6-oxononadienedioate/2-hydroxy-6-oxononatrienedioate hydrolase, gene mhpC, UniProt Q8KZP5, EC 3.7.1.14
  (2Z,4E)-2-hydroxy-6-oxonona-2,4-dienedioate + H2O = (2Z)-2-hydroxypenta-2,4-dienoate + succinate + H(+) [RHEA:34187]
  (2Z,4E,7E)-2-hydroxy-6-oxonona-2,4,7-trienedioate + H2O = (2Z)-2-hydroxypenta-2,4-dienoate + fumarate + H(+) [RHEA:34191]
Member: 2-keto-4-pentenoate hydratase, gene mhpD, UniProt Q9S156, EC 4.2.1.80
  (S)-4-hydroxy-2-oxopentanoate = (2Z)-2-hydroxypenta-2,4-dienoate + H2O [RHEA:22580]
  Cofactors: a divalent metal cation
  Function: Catalyzes the conversion of 2-hydroxypentadienoic acid (enolic form of 2-oxopent-4-enoate) to 4-hydroxy-2-ketopentanoic acid.
  Evidence for the pathway: by sequence model
